Pathway figure: Cyclodextrins Increase Triterpene Production in Solanum lycopersicum Cell Cultures by Activating Biosynthetic Genes
Paper: Cyclodextrins Increase Triterpene Production in Solanum lycopersicum Cell Cultures by Activating Biosynthetic Genes. Ana Belén Sabater-Jara, et al. Plants (Basel). 2022 Oct;11(20):2782. PMC9609435, F1
Text mining of the figure suggests these Homo sapiens genes: HMGA1, FDFT1, CSE1L, CTNND1, BCAR1, TMX2-CTNND1

Caption: Simplified phytosterol biosynthetic pathway. HMGR: 3-hydroxy-3-methylglutaryl-CoA reductase; SQS: squalene synthase; SQE: squalene epoxidase; CAS: cycloartenol synthase; SMT: sterol methyltransferase.
